19-hydroxyprostaglandin E2
Danio rerio, Comparative Toxicogenomics Database, MeSH C048823

Effects on cell and tissue processes:
- [Cadmium affects metabolic process] which results in increased abundance of 19-hydroxyprostaglandin E2, in Intestines (PMID 39288879)
